EC 5.4.99.4: 2-methyleneglutarate mutase

Other names: alpha-methyleneglutarate mutase
Class: Isomerases (EC 5.-.-.-) > Intramolecular transferases (EC 5.4.-.-) > Transferring other groups (EC 5.4.99.-)
Reaction catalysed:
- 2-methyleneglutarate = 2-methylene-3-methylsuccinate
Rhea reactions: 2-methyleneglutarate = 2-methylene-3-methylsuccinate (RHEA:13793)
Comments:
- Forms part of the nicotinate-fermentation catabolism pathway in Eubacterium barkeri.
- Other enzymes involved in this pathway are EC 1.17.1.5, EC 1.3.7.1, EC 3.5.2.18, EC 1.1.1.291, EC 5.3.3.6, EC 4.2.1.85 and EC 4.1.3.32.
Cofactors recorded on its proteins: adenosylcob(III)alamin (1), cob(II)alamin (1)
Pathways recorded on its proteins:
- Cofactor degradation; nicotinate degradation; propanoate and pyruvate from 6-hydroxynicotinate (1)

Swiss-Prot proteins (1 in 1 organisms):
- Eubacterium barkeri (Clostridium barkeri): mgm (Q59268)
